lipid-phosphate phosphatase
Rhea reaction RHEA:16537

Enzyme classification: EC 3.1.3.76, lipid-phosphate phosphatase
Equation: (9S,10S)-10-hydroxy-9-(phosphooxy)octadecanoate + H2O = (9S,10S)-9,10-dihydroxyoctadecanoate + phosphate
Left side:
- (9S,10S)-10-hydroxy-9-(phosphooxy)octadecanoate [(9S,10S)-10-hydroxy-9-(phosphonatooxy)octadecanoate]: CHEBI:58796; formula C18H34O7P, charge -3; SMILES CCCCCCCC[C@H](O)[C@H](CCCCCCCC(=O)[O-])OP(=O)([O-])[O-]
- H2O [water]: CHEBI:15377; formula H2O, charge 0; SMILES O
Right side:
- (9S,10S)-9,10-dihydroxyoctadecanoate [(S,S)-9,10-dihydroxyoctadecanoate]: CHEBI:58797; formula C18H35O4, charge -1; SMILES CCCCCCCC[C@H](O)[C@@H](O)CCCCCCCC(=O)[O-]
- phosphate [hydrogenphosphate]: CHEBI:43474; formula HO4P, charge -2; SMILES O=P([O-])([O-])O
Reaction SMILES (left to right): CCCCCCCC[C@H](O)[C@H](CCCCCCCC(=O)[O-])OP(=O)([O-])[O-].[H]O[H]>>CCCCCCCC[C@H](O)[C@@H](O)CCCCCCCC(=O)[O-].O=P([O-])([O-])O
Status: approved, chemically balanced.
Gene Ontology function: GO:0033885 10-hydroxy-9-(phosphonooxy)octadecanoate phosphatase activity
Cross-references: MetaCyc 3.1.3.76-RXN; KEGG R07582

Enzymes curated in Swiss-Prot (4 proteins, 4 organisms):
- Homo sapiens (Human): EPHX2, Bifunctional epoxide hydrolase 2 (P34913; experimental; PMID:12574508, PMID:12574510, PMID:15196990)
- Mus musculus (Mouse): Ephx2, Bifunctional epoxide hydrolase 2 (P34914; by similarity)
- Rattus norvegicus (Rat): Ephx2, Bifunctional epoxide hydrolase 2 (P80299; curator inference; PMID:12574508)
- Sus scrofa (Pig): EPHX2, Bifunctional epoxide hydrolase 2 (Q6Q2C2; by similarity)

Literature: PMID:12574510, PMID:15748653, PMID:10485878, PMID:15096040, PMID:15196990, PMID:12574508, PMID:16142916
